Phosphoproteins

Organism: Bacillus subtilis 168
Source: SubtiWiki functional category

Parent categories: Groups of genes

Sub-categories: Phosphorylation on an Arg residue; Phosphorylation on an Asp residue; Phosphorylation on a Cys residue; Phosphorylation on a His residue; Phosphorylation on a Ser residue; Phosphorylation on a Thr residue; Phosphorylation on a Tyr residue; Phosphorylation on either a Ser, Thr or Tyr residue; Phosphoproteins / Other
